Ortholog: cellobiose transport system permease protein
KEGG ortholog K10242
Symbol: cebG

Pathways:
* ABC transporters (map02010)

Functional classification:
* KEGG Orthology (KO) > Brite Hierarchies > Protein families: signaling and cellular processes > Transporters
* Transporters > ABC transporters, prokaryotic type > Saccharide, polyol, and lipid transporters > Cellobiose transporter

Cross-references:
* COG: COG0395
* TC: 3.A.1.1.23

References:
* Schneider E. ABC transporters catalyzing carbohydrate uptake. Res Microbiol 152:303-10 (2001) doi:10.1016/S0923-2508(01)01201-3
* Schlosser A et al. Characterization of the binding protein-dependent cellobiose and cellotriose transport system of the cellulose degrader Streptomyces reticuli. Appl Environ Microbiol 65:2636-43 (1999) doi:10.1128/AEM.65.6.2636-2643.1999
